Pathway: dUMP biosynthesis
Organism: Chlorobium phaeovibrioides (strain DSM 265 / 1930) (Prosthecochloris vibrioformis (strain DSM 265))

Class: Pyrimidine metabolism

Sub-pathway: dUMP from dCTP (dUTP route)
Step 2 of 2: Deoxyuridine 5'-triphosphate nucleotidohydrolase, gene dut (Cvib_1236), UniProt A4SFI9, EC 3.6.1.23
  dUTP + H2O = dUMP + diphosphate + H(+) [RHEA:10248]
  Cofactors: Mg(2+)
  Evidence for the pathway: by sequence model
